A KEGG ortholog group

## Functional classification
  KEGG Orthology (KO) > Brite Hierarchies > Protein families: signaling and cellular processes > Prokaryotic defense system
  Prokaryotic defense system > CRISPR-Cas system > Type I CRISPR-Cas system > Subtype I-A factors

This ortholog is CRISPR-associated protein Cas5t.
KEGG ortholog K19090
Symbol: cas5t

## Cross-references
  COG: COG1688

## References
  Terns RM and Terns MP. The RNA- and DNA-targeting CRISPR-Cas immune systems of Pyrococcus furiosus. Biochem Soc Trans 41:1416-21 (2013) doi:10.1042/BST20130056
